Relations of Homo sapiens CFLAR in Comparative Toxicogenomics Database, through Pathway Commons
Pathway Commons computed the links between genes from records about chemicals. Many just mean that two genes share a chemical or a treatment in the cited papers.

CFLAR changes the state of BID [PMID 20403343]; PARP1 [PMID 25619640, 27729209].
CFLAR has its expression controlled by BCL2 [PMID 17673311]; CFTR [PMID 33206642]; FAS; FASLG [PMID 31445927]; IFNA1 [PMID 17045692]; IFNA13 [PMID 17045692]; INS [PMID 28628672]; LTA; NOG [PMID 27188386]; PSEN1 [PMID 33096116]; RELA [PMID 27729209]; SP1 [PMID 27729209]; TGFB1 [PMID 16242776]; TNF [PMID 16211219, 17673311, 30096344, 31445927]; TNFSF10 [PMID 17659339, 17767197, 17909059, 19100720, 19643600, 20097879 and 3 more].
CFLAR has its state changed by BCL2L1 [PMID 19716835].
CFLAR is affected by (-)-demecolcine [PMID 23649840]; (-)-epigallocatechin 3-gallate [PMID 22079256]; 1'-acetoxychavicol acetate [PMID 15905586]; 15-deoxy-delta(12,14)-prostaglandin J2 [PMID 15498850]; 17beta-estradiol [PMID 21826169]; 2,2',4,4'-Tetrabromodiphenyl ether [PMID 27589474]; 2,3,7,8-tetrachlorodibenzodioxine [PMID 18334599, 31536130]; 2-Hydroxy-6-(8,11,14-pentadecatrienyl)benzoic acid [PMID 18349320]; 3-isobutyl-1-methyl-7H-xanthine [PMID 28628672]; 4,4'-sulfonyldiphenol [PMID 28628672]; 4-(4-chloro-2-methylphenoxy)-N-hydroxybutanamide [PMID 20446019]; 4-hydroxyphenyl retinamide [PMID 16230421]; 5-aza-2'-deoxycytidine [PMID 18636160]; 5-fluorouracil [PMID 15152939, 16373718, 17045692, 20876774]; 8-Br-cAMP [PMID 16709600]; Arsenic Trioxide [PMID 16105982, 16174796, 16434995, 17673311, 22521957, 23082001]; Cardanol [PMID 26694491]; Copper [PMID 30911355]; Evodiamine [PMID 15710601]; Glutathione ethyl ester [PMID 25619640]; Glyphosate [PMID 31874349]; LY294002 [PMID 12970779, 16434995, 21173233]; N(alpha)-methyl-L-tryptophan [PMID 22595364, 31054353]; N-acetyl-L-cysteine [PMID 25034532, 25619640, 34599545]; N-benzyloxycarbonyl-L-leucyl-L-leucyl-L-leucinal [PMID 16951203, 17510429, 18980244, 25619640, 26415225].
CFLAR is affected by Pentoxifylline [PMID 18851957, 20804743]; Resveratrol [PMID 17872969, 18222423, 18444175, 18454317, 20097879, 23452621]; Rosiglitazone [PMID 18164688, 19467017, 19731824]; S-(1,2-dichlorovinyl)-L-cysteine [PMID 35811015]; Selenium [PMID 27920530]; Tanshinone I [PMID 26203587]; Tylophorine [PMID 19284764]; Vincristine [PMID 23649840]; Vitamin E [PMID 19244175]; [6]-Shogaol [PMID 25619640]; acetylsalicylic acid [PMID 20457246]; acrolein [PMID 32845096]; actinomycin D [PMID 11234897, 14601052]; adenosine [PMID 17303086]; aflatoxin B1 [PMID 28458013]; all-trans-retinoic acid [PMID 16242776, 19467017, 19731824, 21934132, 33167477]; alpha phellandrene [PMID 25075043]; alvocidib [PMID 16820931, 16951203]; aristolochic acid A [PMID 33212167]; beauvericin [PMID 29203277]; benzo[a]pyrene [PMID 27901495]; beta-carotene [PMID 17034753]; bisphenol A [PMID 20678512, 21786754, 21826169, 25181051, 29275510, 32145629 and 1 more]; bortezomib [PMID 17326159, 17327374, 17351739, 17510429, 17659339, 18223231 and 4 more]; butanal [PMID 26079696].
CFLAR is affected by cafestol [PMID 21334318]; cannabidiol [PMID 30096889]; capsaicin [PMID 19502594, 19939880]; carbamazepine [PMID 24752500]; celecoxib [PMID 17145853]; chelator [PMID 30911355]; cisplatin [PMID 14601052, 20876774, 30871063]; cobalt dichloride [PMID 25125499]; coumestrol [PMID 19167446]; curcumin [PMID 16173963, 16219905, 23452621]; cycloheximide [PMID 12663669, 15924153, 16077199, 16951203, 25619640]; deguelin [PMID 22623043]; dexamethasone [PMID 21244764, 25047013, 28628672]; diallyl trisulfide [PMID 25205294, 34995734]; diazinon [PMID 27920530]; diclofenac [PMID 20237495, 24752500]; dimethyl sulfoxide [PMID 24834073]; diosgenin [PMID 16331273]; dioxygen [PMID 23452621]; dipyridamole [PMID 17303086]; dorsomorphin [PMID 27188386]; doxorubicin [PMID 14601052, 15703961, 15897917]; entinostat [PMID 26272509, 27188386]; epoxomicin [PMID 17510429]; etacrynic acid [PMID 23082001].
CFLAR is affected by ethyl methanesulfonate [PMID 23649840]; etoposide [PMID 14601052]; formaldehyde [PMID 23649840, 27905399]; genistein [PMID 23452621]; gingerol [PMID 25034532]; glycochenodeoxycholic acid [PMID 25125499]; guggulsterone [PMID 15322087]; hyaluronic acid [PMID 20237495]; hydrogen peroxide [PMID 18603805]; hydroquinone [PMID 31256213]; hydroxychloroquine [PMID 16734620]; hyperforin [PMID 32485087]; ibrutinib [PMID 26254443]; idelalisib [PMID 31445927]; imatinib methanesulfonate [PMID 19208803]; indole-3-methanol [PMID 15811958, 16082211]; indometacin [PMID 17873517, 28628672]; irinotecan [PMID 16373718]; jaceosidin [PMID 27729209]; lipopolysaccharide [PMID 10975854, 35811015]; lonafarnib [PMID 15090542]; lysophosphatidylethanolamine analog [PMID 25125499]; magnesium oxide [PMID 27920530]; medroxyprogesterone acetate [PMID 16709600]; methotrexate [PMID 17696278, 21678067].
CFLAR is affected by methylarsonous acid [PMID 20886546, 25177542]; methylparaben [PMID 31745603]; mifepristone [PMID 12645856, 21244764]; nickel atom [PMID 24768652, 25583101]; nickel sulfate [PMID 16780908]; oxaliplatin [PMID 16373718]; ozone [PMID 32845096, 35430440]; panobinostat [PMID 27188386]; paracetamol [PMID 21420995, 27761495]; pentanal [PMID 26079696]; perfluorooctanoic acid [PMID 25868421]; pevonedistat [PMID 24634471]; phenobarbital [PMID 19159669, 23091169]; potassium chromate [PMID 22079256]; protein kinase inhibitor [PMID 21173233]; pyrethrins [PMID 35321623]; quercetin [PMID 18980244, 23727915]; rebaudioside A [PMID 31655124]; rifampicin [PMID 11958592, 12645856]; romidepsin [PMID 18223231]; rubimaillin [PMID 19716835]; sarin [PMID 19522546]; silicon dioxide [PMID 19073995, 34766707]; silver molecular entity [PMID 30096344]; simvastatin [PMID 17277159, 18521906, 21910007].
CFLAR is affected by sodium arsenite [PMID 12016162, 20886546]; sorafenib [PMID 17909059, 20071162]; steviol [PMID 31655124]; stevioside [PMID 31655124]; succimer [PMID 26378955]; sulindac sulfide [PMID 11912124]; tamoxifen [PMID 17767197]; thalidomide [PMID 15986355]; trichostatin A [PMID 28542535]; troglitazone [PMID 16820965]; ursodeoxycholic acid [PMID 21146893]; valproic acid [PMID 21427059, 23179753, 25979313, 26272509, 27188386, 28001369 and 1 more]; vorinostat [PMID 15897598, 16377638, 17351739, 19643600, 20145270]; zerumbone [PMID 16007145]; zoledronic acid [PMID 24714768].